MORC2: pathway-derived functional interactions
Reactome functional interaction network. Organism: Homo sapiens.

MORC2 acts on [activation] ACLY.
MORC2 acts on [catalysis, same complex, shared input] H3-3A, H3C1, H3C15, H4C1.
MORC2 is acted on by [expression control, same complex, shared input] SETDB1.
MORC2 is functionally linked, without direction, to [same complex, shared input] ATF7IP, MPHOSPH8, PPHLN1, TASOR.